slc43a3a (ZFIN:ZDB-GENE-110208-8)
GO-CAM causal activity model. Organism: Danio rerio.

Other statements:
- slc43a3a (located in cytoplasm) [PMID 25139857]
- slc43a3a (located in nucleus) [PMID 25139857]